Ortholog: pulmonary surfactant-associated protein A
KEGG ortholog K10067
Symbol: SFTPA

## Pathways
- Phagosome (map04145)
- Pertussis (map05133)

## Diseases
- Idiopathic pulmonary fibrosis (H01299)

## Functional classification
- KEGG Orthology (KO) > Brite Hierarchies > Protein families: genetic information processing > Membrane trafficking
- KEGG Orthology (KO) > Brite Hierarchies > Protein families: signaling and cellular processes > Lectins
- Membrane trafficking > Endocytosis > Phagocytosis > Opsonins
- Lectins > C-Type lectins > Collectins

## Genes in model organisms
- Homo sapiens (human): SFTPA1, SFTPA2
- Mus musculus (house mouse): Sftpa1
- Rattus norvegicus (rat): Sftpa1

## References
- Mitsuhashi A et al. Surfactant protein A suppresses lung cancer progression by regulating the polarization of tumor-associated macrophages. Am J Pathol 182:1843-53 (2013) doi:10.1016/j.ajpath.2013.01.030
